MTAC (cpd27485) in ModelSEED biochemistry

formula C54H80CoN14O9R2, charge 1; SMILES *[NH2+][C@@H](Cc1c[nH]cn1)C(*)=O.COc1ccc2c(c1)ncn2[C@H]1O[C@H](CO)[C@@H](OP(=O)([O-])O[C@H](C)CNC(=O)CC[C@@]2(C)C3=C(C)C4=[N+]5C(=CC6=C(CCC(N)=O)[C@](C)(CC(N)=O)C7=C(C)C8=[N+]9[C@@](C)([C@@H]([C@@H]2CC(N)=O)[N]3[Co-3]59[N]67)[C@@](C)(CC(N)=O)[C@@H]8CCC(N)=O)C(C)(C)[C@@H]4CCC(N)=O)[C@H]1O

Synonyms: Co(I)FeSP; CoFeSP; CoI-Corrinoid-Fe-S-proteins; a [Co(I) corrinoid Fe-S protein]; a [Co(I) methanol-specific corrinoid protein]; a corrinoid Fe-S protein; an [MtaC corrinoid protein]

MetaCyc CoI-Corrinoid-Fe-S-proteins, MTAC

Formed in:
- CoM + METHYL-MTAC <=> H+ + Methyl CoM + MTAC (rxn24607, EC 2.1.1.246)
- CoM + METHYL-MTAC <=> H+ + MTAC (rxn41099, EC 2.1.1.246)
- tetrahydrosarcinapterin + Methylated-corrinoid-Fe-S-Proteins <=> H+ + 5-Methyl-H4SPT + MTAC (rxn41845, EC 2.1.1.245)
- Methylated-corrinoid-Fe-S-Proteins + THF-GLU-N <=> H+ + MTAC (rxn42894, EC 2.1.1.258)
- H4MPT + Methylated-corrinoid-Fe-S-Proteins <=> H+ + MTAC (rxn45243)
- H2O + ATP + RH + a [Co(II) methanol-specific corrinoid protein] <=> ADP + Phosphate + 2 H+ + Acceptor + MTAC (rxn57443)
- Homocysteine + Methylated-corrinoid-Fe-S-Proteins <=> L-Methionine + H+ + MTAC (rxn60171)
Consumed in:
- H+ + Methanol + MTAC <=> H2O + METHYL-MTAC (rxn24606, EC 2.1.1.90)
- Acetyl-CoA + 2 H+ + MTAC <=> CoA + CO + Methylated-corrinoid-Fe-S-Proteins (rxn46111, EC 2.3.1.169)
- H+ + Methanol + MTAC <=> H2O (rxn46777)
- H2O + Acetyl-CoA + MTAC + 2 Oxidized-ferredoxins <=> CoA + CO2 + H+ + Methylated-corrinoid-Fe-S-Proteins + 2 Reduced-ferredoxins (rxn58303)